OR4C13 (olfactory receptor, family 4, subfamily C, member 13)
Signalling relations curated in SPIKE. Organism: Homo sapiens.

- Member of: Olfactory receptors-F4 (family)